# The Artificial Cyanostilbine Chloride Carrier (ACCC) Family (TC 2.B.151)

Transporter Classification Database family. Class 2: Electrochemical Potential-driven Transporters; subclass 2.B: Nonribosomally synthesized porters.

The Artificial Cyanostilbine Chloride Carrier (ACCC) Family Cyanostilbenes are selective chloride carriers relying on CH-anion interactions (Singh et al. 2025). Achieving selectivity is one of the challenges in developing anion receptors for transmembrane transport. This can be achieved through larger molecular designs that encapsulate the anion efficiently or by using alternative binding motifs instead of the most commonly used NH-based hydrogen bond donors. Singh et al. 2025 presented a series of small chloride receptors based on α-cyanostilbenes that use CH-based hydrogen bonds. By varying the substituents, the compound containing four trifluoromethyl groups and a nitro group in addition to the two cyano groups exhibited the greatest affinity for chloride and the fastest chloride transport rates, surpassing the performance of reported triazole-based compound. Furthermore, this compound showed clear selectivity for transporting chloride over hydroxide, bicarbonate, and fluoride anions. The activity, selectivity, and deliverability of this compound make it a promising candidate for the treatment of chloride channelopathies (Singh et al. 2025).